MNXR107514: phenylglyoxylate:NAD+ oxidoreductase (CoA benzoylating)

Reaction: NADH + benzoyl-CoA + CO2 = CoA + phenylglyoxylate + NAD(+)
Mass and charge balanced.
Compounds:
- NADH (MNXM10; chebi:57945), C21H27N7O14P2, charge -2, SMILES NC(=O)C1=CN([C@@H]2O[C@H](COP(=O)([O-])OP(=O)([O-])OC[C@H]3O[C@@H](N4C=NC5=C4N=CN=C5N)[C@H](O)[C@@H]3O)[C@@H](O)[C@H]2O)C=CC1
- benzoyl-CoA (MNXM1363941; chebi:57369), C28H36N7O17P3S, charge -4, SMILES CC(C)(COP(=O)([O-])OP(=O)([O-])OC[C@H]1O[C@@H](N2C=NC3=C2N=CN=C3N)[C@H](O)[C@@H]1OP(=O)([O-])[O-])[C@@H](O)C(=O)NCCC(=O)NCCSC(=O)C1=CC=CC=C1
- CO2 (MNXM13; chebi:16526), CO2, charge 0, SMILES O=C=O
- CoA (MNXM727276; chebi:57287), C21H32N7O16P3S, charge -4, SMILES CC(C)(COP(=O)([O-])OP(=O)([O-])OC[C@H]1O[C@@H](N2C=NC3=C2N=CN=C3N)[C@H](O)[C@@H]1OP(=O)([O-])[O-])[C@@H](O)C(=O)NCCC(=O)NCCS
- phenylglyoxylate (MNXM764; chebi:36656), C8H5O3, charge -1, SMILES O=C([O-])C(=O)C1=CC=CC=C1
- NAD(+) (MNXM8; chebi:57540), C21H26N7O14P2, charge -1, SMILES NC(=O)C1=CC=C[N+]([C@@H]2O[C@H](COP(=O)([O-])OP(=O)([O-])OC[C@H]3O[C@@H](N4C=NC5=C4N=CN=C5N)[C@H](O)[C@@H]3O)[C@@H](O)[C@H]2O)=C1
EC numbers: 1.2.1.58 (phenylglyoxylate dehydrogenase (acylating))

The same reaction in each source database:
- KEGG R02450 (phenylglyoxylate:NAD+ oxidoreductase (CoA benzoylating)): alpha-Oxo-benzeneacetic acid + CoA + NAD+ <=> Benzoyl-CoA + CO2 + NADH + H+
- MetaCyc 1.2.1.58-RXN: phenylglyoxylate + coenzyme A + NAD+ => benzoyl-CoA + CO2 + NADH
- Rhea 10372: phenylglyoxylate + NAD(+) + CoA = benzoyl-CoA + CO2 + NADH
- ModelSEED rxn01772 (Phenylglyoxylate:NAD+ oxidoreductase (CoA benzoylating); Phenylglyoxylate:NAD+ oxidoreductase; R02450; phenylglyoxylate dehydrogenase (acylating); phenylglyoxylate:NAD+ oxidoreductase; phenylglyoxylate:NAD+ oxidoreductase (CoA benzoylating)): NAD + CoA + Benzoylformate = NADH + CO2 + Benzoyl-CoA
